RKM1
Saccharomyces cerevisiae S288C, Gene Ontology annotations (SGD)

Regulator gene: S000006129, protein-lysine N-methyltransferase

Targets (2):
- RPL23A (S000000183), 60S ribosomal protein uL14 RPL23A: target of protein-lysine N-methyltransferase activity, direct assay, PMID 16096273; target of protein-lysine N-methyltransferase activity, mutant phenotype, PMID 16096273
- RPL23B (S000000919), 60S ribosomal protein uL14 RPL23B: target of protein-lysine N-methyltransferase activity, direct assay, PMID 16096273; target of protein-lysine N-methyltransferase activity, mutant phenotype, PMID 16096273
